Pathway figure: Map of autophagy induction
Paper: So Many Roads: the Multifaceted Regulation of Autophagy Induction. Angel F. Corona Velazquez, et al. Mol Cell Biol. 2018 Nov 1;38(21):e00303-18. PMC6189458, F2
Candidate Homo sapiens genes, from OCR of the figure and alias matching: MTOR, ULK1, ULK2, ATG13, RB1CC1, ATG101, MAPK1, PI3, CAMK1, CAMK4, PIK3R4, BECN1, MAPK14, ATG14, PIK3C3

Caption: Map of autophagy induction. The canonical autophagy pathway (green arrows) is depicted down the center, where MTOR negatively regulates and AMPK positively regulates the ULK1/2 complex. These then activate the downstream BECN1 complex, leading to autophagy induction and subsequently the generation of LC3+ autophagosomes. Additionally, AMPK has been shown to directly phosphorylate BECN1. In yellow are complex members that have been shown to be dispensable for autophagy induction. In blue are complex members whose requirement status has not been determined. In gray are complex members whose role is ambiguous, with conflicting reports of induction requirement. ER stress-induced autophagy through SERCA inhibition (pink arrows) activates CAMK1/4, which then induces autophagy but not degradative autophagy. The roles of the ULK1/2 and BECN1 complexes have not been determined. Glucose addition during starvation (orange arrows) activates MAPK14, which induces autophagy, but the roles of the ULK1/2 and BECN1 complexes remain unknown. Starvation in DT40 cells (black arrow) requires RB1CC1 and ATG13 but does not require ULK1/2. Cyclic AMP (dark purple arrows) activates MAPK1 and cyclin E and induces autophagy through BECN1, although it is not certain if this pathway also activates the ULK1/2 complex. Hepatitis B virus X protein (HBx) induces ROS (light purple arrows) which activate JNK signaling and induce incomplete autophagy via BECN1. Human coronavirus transmembrane papain-like proteases (PLPs) interact with BECN1 (gray arrows) to induce incomplete autophagy. Ammonia (lime green arrows) induces autophagy in a ULK1/2-independent manner, although the role of the BECN1 complex was not assessed. Poliovirus (PV) induces autophagic signals (blue arrows) independently of the ULK1/2 complex, although the role of the BECN1 complex has not been assessed. Oleate, Rhus coriaria extract (RCE), and astemizole-histamine (AST-HIS) induce autophagy (brown arrow) in a BECN1-independent manner.
